Organism: Mus musculus
EC: 2.4.1.41
Specific function: Catalyzes the initial reaction in O-linked oligosaccharide biosynthesis, the transfer of an N-acetyl-D-galactosamine residue to a serine or threonine residue on the protein receptor. Has a much stronger activity than GALNT1 to transfer GalNAc to mucin peptides, such as Muc5Ac and Muc7. Able to glycosylate SDC3. Probably responsible for the synthesis of Tn antigen in neuronal cells.
Domains: Glycos_transf_2 (PF00535), Ricin_B_lectin (PF00652)

Reactions
UDP-N-acetyl-alpha-D-galactosamine + polypeptide = Uridine 5'-diphosphate + N-acetyl-alpha-D-galactosaminyl-polypeptide (experimental data)
UDP-N-acetyl-D-galactosamine + Protein serine = UDP+Tn antigen (experimental data; R05907)

Pathways
Mucin type O-glycan biosynthesis (map00512); Other types of O-glycan biosynthesis (map00514); protein glycosylation

Gene Ontology
Biological process: protein O-linked glycosylation via threonine; protein O-linked glycosylation via serine; protein O-linked glycosylation
Cellular component: integral to membrane; Golgi apparatus; Golgi membrane
Molecular function: carbohydrate binding; polypeptide N-acetylgalactosaminyltransferase activity; metal ion binding

References
PMID 12407114, PMID 16141072, PMID 8618846, PMID 12651884

Protein: Polypeptide N-acetylgalactosaminyltransferase 13 (gene GALNT13, UniProt Q8CF93, HMDBP13964); also called Polypeptide GalNAc transferase 13, Protein-UDP acetylgalactosaminyltransferase 13, UDP-GalNAc:polypeptide N-acetylgalactosaminyltransferase 13, GalNAc-T13, pp-GaNTase 13